EC 4.3.1.18: D-Serine ammonia-lyase (BRENDA) (part 2 of 2)
Reaction: D-serine = pyruvate + NH3

Urusova, D.V.; Isupov, M.N.; Antonyuk, S.; Kachalova, G.S.; Obmolova, G.; Vagin, A.A.; Lebedev, A.A.; Burenkov, G.P.; Dauter, Z.; Bartunik, H.D.; Lamzin, V.S.; Melik-Adamyan, W.R.; Mueller, T.D.; Schnackerz, K.D. Crystal structure of D-serine dehydratase from Escherichia coli (2012), Biochim. Biophys. Acta, 1824, 422-432.
Organisms: Escherichia coli
Protein: dsdA (P00926)
Substrates and products: D-serine -> pyruvate + NH3
Cofactors: pyridoxal 5'-phosphate
Subunits: monomer
pH optimum: 7.8 (assay at)
Temperature optimum: 25 °C (assay at)
Crystal structure: crystal structure is refined to 1.55 A resolution. Crystal structure of DSD reveals a larger pyridoxal 5'-phosphate-binding domain and a smaller domain
Cloning: expressed in Escherichia coli
Names used: D-serine dehydratase; DSD

Ito, T.; Koga, K.; Hemmi, H.; Yoshimura, T. Role of zinc ion for catalytic activity in D-serine dehydratase from Saccharomyces cerevisiae (2012), FEBS J., 279, 612-624.
Organisms: Saccharomyces cerevisiae
Protein: DSD1 (P53095)
Substrates and products: beta-chloro-D-alanine -> ?; D-allo-threonine -> ?; D-serine -> pyruvate + NH3; D-threonine -> 2-oxobutanoate + NH3
Cofactors: pyridoxal 5'-phosphate
Metals and ions: Zn2+ (required)
Inhibitors (-): EDTA (removes Zn2+)
KM: 0.033 mM for D-allo-threonine (pH not specified in the publication, 30°C, wild-type); 0.039 mM for D-threonine (pH not specified in the publication, 30°C, wild-type); 0.1 mM for beta-Chloro-D-alanine (pH not specified in the publication, 30°C, Zn2+-depleted mutant C400A); 0.15 mM for beta-Chloro-D-alanine (pH not specified in the publication, 30°C, native mutant C400A); 0.17 mM for beta-Chloro-D-alanine (pH not specified in the publication, 30°C, native mutant H398A); 0.19 mM for D-serine (pH not specified in the publication, 30°C, wild-type); 0.75 mM for beta-Chloro-D-alanine (pH not specified in the publication, 30°C, Zn2+-depleted mutant H398A); 0.88 mM for beta-Chloro-D-alanine (pH not specified in the publication, 30°C, wild-type); 0.89 mM for beta-Chloro-D-alanine (pH not specified in the publication, 30°C, wild-type Zn2+-depleted enzyme)
kcat: 0.08 s-1 for D-serine (pH not specified in the publication, 30°C, mutant H398A); 0.098 s-1 for D-serine (pH not specified in the publication, 30°C, mutant K57A); 0.13 s-1 for D-allo-threonine (pH not specified in the publication, 30°C, wild-type); 0.19 s-1 for beta-Chloro-D-alanine (pH not specified in the publication, 30°C, wild-type); 0.32 s-1 for beta-Chloro-D-alanine (pH not specified in the publication, 30°C, wild-type Zn2+-depleted enzyme); 0.39 s-1 for D-threonine (pH not specified in the publication, 30°C, wild-type); 0.39 s-1 for beta-Chloro-D-alanine (pH not specified in the publication, 30°C, Zn2+-depleted mutant H398A); 0.69 s-1 for beta-Chloro-D-alanine (pH not specified in the publication, 30°C, Zn2+-depleted mutant C400A); 0.79 s-1 for beta-Chloro-D-alanine (pH not specified in the publication, 30°C, native mutant H398A); 0.96 s-1 for beta-Chloro-D-alanine (pH not specified in the publication, 30°C, native mutant C400A); 17 s-1 for D-serine (pH not specified in the publication, 30°C, wild-type)
Variants: C400A (dehydratase activity is completely abolished. Km (beta-chloro-D-alanine) decreased in native and Zn2+-depleted form compared to wild-type. kcat (beta-chloro-D-alanine) increased in native and Zn2+-depleted form compared to wild-type); H398A (dehydratase activity is completely abolished, kcat (D-serine) highly decreased. Km (beta-chloro-D-alanine) decreased in native and Zn2+-depleted form compared to wild-type. kcat (beta-chloro-D-alanine) increased in native and Zn2+-depleted form compared to wild-type); K57A (kcat (D-serine) decreased compared to wild-type, no reaction towards beta-chloro-D-alanine)
Temperature optimum: 30 °C (assay at)
Cloning: expressed in Escherichia coli as a His-tagged fusion protein
Purification: using Ni-NTA chromatography
Names used: D-serine dehydratase; DsdSC

Korte-Berwanger, M.; Sakinc, T.; Kline, K.; Nielsen, H.V.; Hultgren, S.; Gatermann, S.G. Significance of the D-serine-deaminase and D-serine metabolism of Staphylococcus saprophyticus for virulence (2013), Infect. Immun., 81, 4525-4533.
Organisms: Staphylococcus saprophyticus
Protein: dsdA (Q4A041)
Substrates and products: D-serine -> pyruvate + NH3
Function: malfunction (a dsdA mutant is attenuated in virulence); physiological function (DsdA contributes to virulence within the urinary tract of mice)
pH optimum: 7.3 (assay at)
Temperature optimum: 37 °C (assay at)
Names used: D-Serine deaminase; DsdA

Ito, T.; Matsuoka, M.; Koga, K.; Hemmi, H.; Yoshimura, T. Reaction mechanism of Zn2+-dependent D-serine dehydratase: role of a conserved tyrosine residue interacting with pyridine ring nitrogen of pyridoxal 5-phosphate (2014), J. Biochem., 156, 173-180.
Organisms: Saccharomyces cerevisiae
Protein: DSD1 (P53095)
Substrates and products: D-serine -> pyruvate + NH3
Cofactors: pyridoxal 5'-phosphate
Metals and ions: Zn2+ (required)
KM: 0.2 mM for D-serine (pH 8, 30°C, wild-type); 0.7 mM for D-serine (pH 8, 30°C, mutant Y203F); 1.8 mM for D-serine (pH 8, 30°C, mutant Y203A); 3.3 mM for D-serine (pH 8, 30°C, mutant Y203S); 5.1 mM for D-serine (pH 8, 30°C, mutant Y203R); 5.6 mM for D-serine (pH 8, 30°C, mutant Y203E); 8.5 mM for D-serine (pH 8, 30°C, mutant Y203D)
kcat: 0.083 s-1 for D-serine (pH 8, 30°C, mutant Y203E); 0.097 s-1 for D-serine (pH 8, 30°C, mutant Y203D); 0.5 s-1 for D-serine (pH 8, 30°C, mutant Y203R); 2.3 s-1 for D-serine (pH 8, 30°C, mutant Y203A); 2.3 s-1 for D-serine (pH 8, 30°C, mutant Y203S); 4.3 s-1 for D-serine (pH 8, 30°C, mutant Y203F); 17 s-1 for D-serine (pH 8, 30°C, wild-type)
kcat/KM: 0.012 mM-1 s-1 for D-serine (pH 8, 30°C, mutant Y203D); 0.015 mM-1 s-1 for D-serine (pH 8, 30°C, mutant Y203E); 0.1 mM-1 s-1 for D-serine (pH 8, 30°C, mutant Y203R); 0.68 mM-1 s-1 for D-serine (pH 8, 30°C, mutant Y203S); 1.2 mM-1 s-1 for D-serine (pH 8, 30°C, mutant Y203A); 6.1 mM-1 s-1 for D-serine (pH 8, 30°C, mutant Y203F); 90 mM-1 s-1 for D-serine (pH 8, 30°C, wild-type)
Variants: Y203A (Km increased compared to wild-type, kcat decreased compared to wild-type. kcat ratio: 14% (wild-type 100%)); Y203D (Km increased compared to wild-type, kcat decreased compared to wild-type. kcat ratio: 0.57% (wild-type 100%)); Y203E (Km increased compared to wild-type, kcat decreased compared to wild-type. kcat ratio: 0.47% (wild-type 100%)); Y203F (Km increased compared to wild-type, kcat decreased compared to wild-type. kcat ratio: 25% (wild-type 100%)); Y203R (Km increased compared to wild-type, kcat decreased compared to wild-type. kcat ratio: 2.9% (wild-type 100%)); Y203S (Km increased compared to wild-type, kcat decreased compared to wild-type. kcat ratio: 14% (wild-type 100%))
pH optimum: 8 (assay at)
Temperature optimum: 30 °C (assay at)
Cloning: expressed in Escherichia coli as a His-tagged fusion protein
Purification: using Ni-NTA chromatography
Names used: D-serine dehydratase; Dsd1p

Staiano, M.; Strianese, M.; Varriale, A.; Di Giovanni, S.; di Mase, D.S.; DellAngelo, V.; Ruggiero, G.; Labella, T.; Pellecchia, C.; DAuria, S. D-serine-dehydratase from Saccaromyces cerevisiae: a pyridoxal 5- phosphate-dependent enzyme for advanced biotech applications (2012), Protein Pept. Lett., 19, 592-595.
Organisms: Saccharomyces cerevisiae
Protein: DSD1 (P53095)
Substrates and products: D-serine -> pyruvate + NH3
Cofactors: pyridoxal 5'-phosphate
Metals and ions: Zn2+ (required)
KM: 0.39 mM for D-serine (pH and temperature not specified in the publication)
kcat: 13.1 s-1 for D-serine (pH and temperature not specified in the publication)
Names used: D-serine dehydratase; DSD

Fujino, A.; Ose, T.; Yao, M.; Tokiwano, T.; Honma, M.; Watanabe, N.; Tanaka, I. Structural and enzymatic properties of 1-aminocyclopropane-1-carboxylate deaminase homologue from Pyrococcus horikoshii (2004), J. Mol. Biol., 341, 999-1013 .
Organisms: Pyrococcus horikoshii
Protein: PH0054 (O57809)
Substrates and products: D-serine -> pyruvate + NH3; the enzyme does not show 1-aminocyclopropane-1-carboxylate deaminase activity at high temperature as well as at room temperature though it has significant sequence similarity to 1-aminocyclopropane-1-carboxylate deaminase from the yeast Hansenula saturnus
Cofactors: pyridoxal 5'-phosphate (dependent on)
Crystal structure: hanging-drop vapor-diffusion method, crystal structures of the native and 1-aminocyclopropane-1-carboxylate-complexed enzyme. The crystals of native and Se-Met belong to the space group P3(2)21 with unit cell parameters of a=b= 122.3 A, c = 115.0 A, and gamma = 120°, and there are three molecules in an asymmetric unit. The crystals of the ACC complex belong to space group P1 with unit cell parameters of a = 105.8 A, b = 147.2 A, c = 149.0 A, a = 73.18, b = 90.18, and gamma = 68.48, and 24 molecules are included in an asymmetric cell
Names used: PH0054

Deka, G.; Bharath, S.R.; Savithri, H.S.; Murthy, M.R.N. Structural and biochemical studies on the role of active site Thr166 and Asp236 in the catalytic function of D-Serine deaminase from Salmonella typhimurium (2018), Biochem. Biophys. Res. Commun., 504, 40-45 .
Organisms: Salmonella enterica subsp. enterica serovar Typhimurium
Protein: dsdA (Q8ZL08)
Substrates and products: D-serine -> pyruvate + NH3
Cofactors: pyridoxal 5'-phosphate (dependent on)
Variants: D236L (compared to wild-type enzyme and to mutant enzyme T166A the D236L mutant has a lower affinity for pyridoxal 5'-phosphate); T166A (in apo-wild-type enzyme and in holo-mutant enzyme T166A structures, which are in the open conformation, Thr166 is about 8-9 A away from a modelled pyridoxal 5'-phosphate D-Ser-external aldimine complex. This distance is too large to function as a proton abstracting residue. Thr166 is important for the proton abstraction step of catalysis)
Subunits: x * 49000, SDS-PAGE, mutant enzymes T166A and D236L
Molecular weight: 49000 Da (x * 49000, SDS-PAGE)
Temperature optimum: 7.5 °C (assay at)
Crystal structure: hanging drop method at 25°C, 2.7 A resolution crystal structure of mutant enzyme T166A with bound pyridoxal 5'-phosphate
Cloning: cloned in pET21b vector, expression in Escherichia coli
Names used: D-Serine deaminase

Li, G.; Lu, C.D. The cryptic dsdA gene encodes a functional D-serine dehydratase in Pseudomonas aeruginosa PAO1 (2016), Curr. Microbiol., 72, 788-794 .
Organisms: Pseudomonas aeruginosa
Protein: dsdA (Q9HYN9) (PAO1)
Substrates and products: D-serine -> pyruvate + NH3
KM: 0.33 mM for D-serine (pH and temperature not specified in the publication)
Function: metabolism (due to its low level of expression and the lack of induction by exogenous D-serine, this dsdA gene does not have any apparent contribution to D-serine utilization in Pseudomonas aeruginosa PAO1. However, a high level of DsdA when overexpressed from a recombinant plasmid is able to support growth on D-serine as the sole source of carbon and nitrogen)
Expression: no induction by exogenous D-serine
Names used: DsdA; PA3357

Ito, T.; Hamauchi, N.; Hagi, T.; Morohashi, N.; Hemmi, H.; Sato, Y.; Saito, T.; Yoshimura, T. D-Serine metabolism and its importance in development of Dictyostelium discoideum (2018), Front. Microbiol., 9, 784 .
Organisms: Dictyostelium discoideum, Dictyostelium discoideum AX2
Protein: srr (Q54HH2) [Dictyostelium discoideum, Dictyostelium discoideum AX2]
Natural substrates and products: D-serine -> pyruvate + NH3 (the enzyme is 460fold and 1700fold more active than D-amino acid oxidase and serine racemase, respectively, in degrading D-Ser) [Dictyostelium discoideum, Dictyostelium discoideum AX2]
Substrates and products: D-serine -> pyruvate + NH3 [Dictyostelium discoideum, Dictyostelium discoideum AX2]
KM: 0.19 mM for D-serine (pH 8.5, 30°C) [Dictyostelium discoideum]
kcat: 2.6 s-1 for D-serine (pH 8.5, 30°C) [Dictyostelium discoideum]
kcat/KM: 14 mM-1 s-1 for D-serine (pH 8.5, 30°C) [Dictyostelium discoideum]
Function: malfunction (dsd-null cells exhibit delay in development and arrest at the early culmination stage. The efficiency of spore formation is considerably reduced in the mutant cells) [Dictyostelium discoideum]; metabolism (the enzyme is 460fold and 1700fold more active than D-amino acid oxidase and serine racemase, respectively, in degrading D-Ser. D-Ser dehydrogenase is the primary enzyme responsible for D-Ser decomposition in Dictyostelium discoideum) [Dictyostelium discoideum]
pH optimum: 8.5 (assay at) [Dictyostelium discoideum]
Temperature optimum: 30 °C (assay at) [Dictyostelium discoideum]
Names used: D-Ser dehydratase [Dictyostelium discoideum]; DDB_G0289463 [Dictyostelium discoideum]; DSD [Dictyostelium discoideum]

Ito, T.; Takada, H.; Isobe, K.; Suzuki, M.; Kitaura, Y.; Hemmi, H.; Matsuda, T.; Sasabe, J.; Yoshimura, T. PEGylated D-serine dehydratase as a D-serine reducing agent (2015), J. Pharm. Biomed. Anal., 116, 34-39 .
Organisms: Saccharomyces cerevisiae, Saccharomyces cerevisiae BY4742
Protein: DSD1 (P53095) (the strain is derioved from strain S288c) [Saccharomyces cerevisiae, Saccharomyces cerevisiae BY4742]
Substrates and products: D-serine -> pyruvate + NH3 [Saccharomyces cerevisiae, Saccharomyces cerevisiae BY4742]
Cofactors: pyridoxal 5'-phosphate (dependent on) [Saccharomyces cerevisiae]
Metals and ions: Zn2+ (dependent on) [Saccharomyces cerevisiae]
Application: pharmacology (decrease in D-serine content may provide a therapeutic strategy for the treatment of the neurological disorders in which overstimulation of N-methyl-D-aspartate receptors plays a pathological role. D-Serine dehydratase (Dsd1p), which acts dominantly on D-serine, may be a useful D-serine reducing agent. A linear 5-kDa polyethylene glycol (PEG) is conjugated to Dsd1p and the effects of PEG-conjugation on its biochemical and pharmacokinetic properties are examined. PEG-Dsd1p retains activity, specificity, and stability of the enzyme. The PEG modification extended the serum half-life of Dsd1p in mice 6fold, from 3.8 h to 22.4 h. PEG-Dsd1p is much less immunogenic compared to the unmodified enzyme. Intraperitoneal administration of PEG-Dsd1p is effective in decreasing the D-serine content in the mouse hippocampus) [Saccharomyces cerevisiae]
Names used: Dsd1p [Saccharomyces cerevisiae]